MNXR193400: reaction in the MetaNetX namespace

Reaction: (2E)-pentenoyl-CoA + H2O = (3S)-3-hydroxypentanoyl-CoA
Mass and charge balanced.
Compounds:
- (2E)-pentenoyl-CoA (MNXM1104255; chebi:86160), C26H38N7O17P3S, charge -4, SMILES CC/C=C/C(=O)SCCNC(=O)CCNC(=O)[C@H](O)C(C)(C)COP(=O)([O-])OP(=O)([O-])OC[C@H]1O[C@@H](N2C=NC3=C2N=CN=C3N)[C@H](O)[C@@H]1OP(=O)([O-])[O-]
- H2O (WATER; mnx:WATER), H2O, charge 0, SMILES [H]O[H]
- (3S)-3-hydroxypentanoyl-CoA (MNXM745541; chebi:138607), C26H40N7O18P3S, charge -4, SMILES CC[C@H](O)CC(=O)SCCNC(=O)CCNC(=O)[C@H](O)C(C)(C)COP(=O)([O-])OP(=O)([O-])OC[C@H]1O[C@@H](N2C=NC3=C2N=CN=C3N)[C@H](O)[C@@H]1OP(=O)([O-])[O-]

The same reaction in each source database:
- MetaCyc RXN-21770: (2E)-pent-2-enoyl-CoA + H2O => (3S)-3-hydroxypentanoyl-CoA
- VMH HMR_3203: Water + (2E)-Pentenoyl-CoA => 3-Hydroxypentanoyl Coenzyme A
